mead acid
organism not stated, Comparative Toxicogenomics Database, MeSH C010944

Mead acid results in increased activity of protein:
- SIRT6 (PMID 31822559)
